Automatic matches of the figure's words to Homo sapiens gene names (unchecked): MAPK8, MAPK10, MAPK3, MAPK14, MAPK1, MAPK11, MAPK9, MAPK13, M6PR, MAPK12

Caption: Proposed mechanism of procathepsin D/cathepsin D function in cancer progression. The over-expressed procathepsin D (pCD) escapes the physiological intracellular targeting pathways and is secreted by the cancer cells. Small part of secreted pCD is bound and internalized via M6PR pathway, the rest by a yet unidentified receptor. The receptor-pCD interaction activates mitogen-activated protein kinases (MAPK) pathway with subsequent changes in expression of numerous cancer-promoting genes including NFKB2 and some cytokines. Interaction of pCD with endothelial and stromal cells is also involved.
Paper: Procathepsin D and cancer: From molecular biology to clinical applications. Vaclav Vetvicka, et al. World J Clin Oncol. 2010 Nov 10;1(1):35-40. PMC3095452, F3
Pathway figure: Procathepsin D/cathepsin D function in cancer progression
